Compound: 12-Nitrolinoleic acid
KEGG compound C13958
Also called: 12-Nitro-9-cis,12-cis-octadecadienoic acid; (9Z,12E)-12-Nitrooctadeca-9,12-dienoic acid

## Properties
* Formula: C18H31NO4
* Exact mass: 325.2253
* Mol weight: 325.44

## Classification
* Lipids > FA  Fatty acyls > FA01 Fatty Acids and Conjugates > FA0112 Nitro fatty acids

## Cross-references
* PubChem: 854200
* ChEBI: 34150
* LIPIDMAPS: LMFA01120002
* PDB-CCD: LNB[PDBj]
* J-GLOBAL: J2.402.208K
